Lutein
Homo sapiens, Comparative Toxicogenomics Database, MeSH D014975

Lutein results in increased expression of protein:
- BAX (PMID 17455471)
- BCL2L1 (PMID 10750663)

Lutein results in decreased expression of protein:
- BCL2 (PMID 17455471)
- CCND1 (PMID 17718427)

Lutein results in decreased expression of mRNA:
- CFD (PMID 26504594)

Lutein results in decreased secretion of protein:
- CFD (PMID 26504594)

Interactions in context:
- Lutein inhibits the reaction [deoxynivalenol results in increased expression of CAT protein] (PMID 20347963)
- Lutein inhibits the reaction [deoxynivalenol results in increased expression of PTGS2 protein] (PMID 20347963)
- Lutein inhibits the reaction [deoxynivalenol affects the localization of RELA protein] (PMID 20347963)
- Lutein inhibits the reaction [deoxynivalenol results in increased expression of RELA protein] (PMID 20347963)

Effects on cell and tissue processes:
- Lutein inhibits the reaction [Cisplatin results in increased apoptotic process], in Mammary Glands, Human, Epithelial Cells, Cells, Cultured (PMID 10750663)
- Lutein inhibits the reaction [deoxynivalenol results in increased apoptotic process], in HT29 Cells (PMID 20347963)
- Lutein inhibits the reaction [Etoposide results in increased apoptotic process], in Mammary Glands, Human, Epithelial Cells, Cells, Cultured (PMID 10750663)
- Lutein results in increased apoptotic process, in Esophagus, Cell Line, Tumor (PMID 17455471)
- Lutein results in increased apoptotic process, in Mammary Glands, Human, Cell Line, Tumor (PMID 10750663)
- BAG3 protein inhibits the reaction [Lutein results in decreased cell chemotaxis], in Pancreas, Cell Line, Tumor (PMID 34783111)
- Lutein results in decreased cell chemotaxis, in Pancreas, Cell Line, Tumor (PMID 34783111)
- Lutein results in decreased cell cycle, in Esophagus, Cell Line, Tumor (PMID 17718427)
- Lutein inhibits the reaction [tert-Butylhydroperoxide results in increased cell death], in Leukocytes, Cell Line, Tumor (PMID 18653355)
- Lutein results in increased cell differentiation, in Esophagus, Cell Line, Tumor (PMID 17718427)
- BAG3 protein inhibits the reaction [Lutein results in decreased cell population proliferation], in Pancreas, Cell Line, Tumor (PMID 34783111)
- Lutein results in decreased cell population proliferation, in Esophagus, Cell Line, Tumor (PMID 17718427)
- Lutein results in decreased cell population proliferation, in Pancreas, Cell Line, Tumor (PMID 34783111)
- [Inositol co-treated with Folic Acid co-treated with Glutathione co-treated with Selenium co-treated with Ascorbic Acid co-treated with Vitamin E co-treated with Zinc co-treated with Lutein] results in increased positive regulation of glutathione peroxidase activity, in Follicular Fluid (PMID 26545973)
- [Inositol co-treated with Folic Acid co-treated with Glutathione co-treated with Selenium co-treated with Ascorbic Acid co-treated with Vitamin E co-treated with Zinc co-treated with Lutein] results in increased positive regulation of meiotic cell cycle process involved in oocyte maturation, in Ovary (PMID 26545973)
- Lutein inhibits the reaction [deoxynivalenol results in increased response to oxidative stress], in HT29 Cells (PMID 20347963)
- Lutein results in decreased response to oxidative stress, in Leukocytes, Cell Line, Tumor (PMID 18653355)
- BAG3 protein inhibits the reaction [Lutein results in decreased wound healing, spreading of cells], in Pancreas, Cell Line, Tumor (PMID 34783111)
- Lutein results in decreased wound healing, spreading of cells, in Pancreas, Cell Line, Tumor (PMID 34783111)
